7-cyano-7-deazaguanine biosynthesis in Thermoplasma volcanium (strain ATCC 51530 / DSM 4299 / JCM 9571 / NBRC 15438 / GSS1)

Class: Purine metabolism

Member: 7-cyano-7-deazaguanine synthase, gene queC (TV1120), UniProt Q979P0, EC 6.3.4.20
  7-carboxy-7-carbaguanine + NH4(+) + 2 ATP => 7-cyano-7-carbaguanine + 2 AMP + 2 diphosphate + 2 H(+) [RHEA:27982]
  7-carboxy-7-carbaguanine + ATP + H(+) => 7-carboxyadenylyl-7-carbaguanine + diphosphate [RHEA:85175]
  7-carboxyadenylyl-7-carbaguanine + NH4(+) => 7-amido-7-carbaguanine + AMP + 2 H(+) [RHEA:85179]
  7-amido-7-carbaguanine + ATP => 7-iminomethyladenylyl-7-carbaguanine + diphosphate [RHEA:85183]
  7-iminomethyladenylyl-7-carbaguanine => 7-cyano-7-carbaguanine + AMP + H(+) [RHEA:85187]
  Cofactors: Zn(2+)
  Function: Catalyzes the ATP-dependent conversion of 7-carboxy-7-deazaguanine (CDG) to 7-cyano-7-deazaguanine (preQ(0)).
  Evidence for the pathway: by sequence model
